Reaction: dTDP (MNXM152) + H2O (WATER) = H(+) (MNXM1) + dTMP (MNXM257) + phosphate (MNXM9)
Mass and charge balanced.
Compounds:
- dTDP (MNXM152; chebi:58369), C10H13N2O11P2, charge -3, SMILES CC1=CN([C@H]2C[C@H](O)[C@@H](COP(=O)([O-])OP(=O)([O-])[O-])O2)C(=O)NC1=O
- H2O (WATER; mnx:WATER), H2O, charge 0, SMILES [H]O[H]
- H(+) (MNXM1; mnx:PROTON), H, charge 1, SMILES [H+]
- dTMP (MNXM257; chebi:63528), C10H13N2O8P, charge -2, SMILES CC1=CN([C@H]2C[C@H](O)[C@@H](COP(=O)([O-])[O-])O2)C(=O)NC1=O
- phosphate (MNXM9; chebi:43474), HO4P, charge -2, SMILES [H]OP(=O)([O-])[O-]

The same reaction in each source database:
- BiGG: DTMP C10H13N2O8P + H+ + Phosphate = DTDP C10H13N2O11P2 + H2O H2O
- BiGG: DTMP C10H13N2O8P + H+ + Phosphate = H2O H2O + DTDP C10H13N2O11P2
- KEGG: dTDP + H2O <=> dTMP + Orthophosphate
- MetaCyc: dTDP + H2O = dTMP + phosphate + H+
- Rhea: dTDP + H2O = dTMP + phosphate + H(+)
- SABIO-RK: H2O + dTDP = Phosphate + dTMP
- ModelSEED: H2O + dTDP = Phosphate + 2 H+ + dTMP
- VMH: Water + dTDP => h + hydrogenphosphate + dTMP

Names: DTDP phosphohydrolase; DTDP diphosphohydrolase Pyrimidine metabolism; dTDP phosphohydrolase; ADPase; CDPase; GDPase; IDPase; NDPase; R02092; UDPase; adenosine diphosphatase; adenosinepyrophosphatase; dTDP diphosphohydrolase; guanosine 5'-diphosphatase; guanosine diphosphatase; inosine 5'-diphosphatase; inosine diphosphatase; nucleoside 5'-diphosphatase; nucleoside diphosphate phosphatase; nucleoside diphosphate phosphohydrolase; nucleoside-diphosphatase; nucleoside-diphosphate phosphohydrolase; thiaminpyrophosphatase; type B nucleoside diphosphatase; type L nucleoside diphosphatase; uridine 5'-diphosphatase; uridine diphosphatase; apyrase; 8-oxo-dGTP diphosphatase
EC numbers: 3.6.1; 3.6.1.5 (apyrase); 3.6.1.55 (8-oxo-dGTP diphosphatase); 3.6.1.6 (nucleoside diphosphate phosphatase)
Source identifiers: BiGG DTPH, BiGG r0494, KEGG R02092, MetaCyc RXN-14213, Rhea 64960, SABIO-RK 495, ModelSEED rxn01511, VMH r0494
MetaNetX MNXR97807
